Pathway figure: P53 on the IGF-1 signaling pathway
Paper: How does suppression of IGF-1 signaling by DNA damage affect aging and longevity?. George Hinkal, et al. Mech Ageing Dev. ;129(5):243-253. PMC2396493, Figure 1
Candidate Homo sapiens genes, from OCR of the figure and alias matching: IGF1, IGFBP3, PTEN, MTOR, RICTOR, PDK1, AKT1

Caption: Effects of p53 on the IGF-1 signaling pathway. A simplified version of the IGF-1 signaling pathway is presented at the left. P53, shown to the right of the IGF-1 signaling pathway, is activated by DNA damage and can induce cell cycle arrest, senescence or apoptosis. In addition, four entry points of p53 into the IGF-1 signaling pathway are indicated. From top to bottom: (1) p53 transcriptionally activates the IGF-BP3 gene, whose product binds to IGF-1 and inhibits its function; (2) p53 transcriptionally downregulates the IGF-1 receptor; (3) p53 transcriptionally inhibits the p110 subunit of the PI3K subunit; and (4) p53 transcriptionally activates the pTEN gene, which encodes a phosphatase that dephosphorylates PIP3 to downregulate IGF-1 signaling. The end result of suppression of IGF-1 signaling is decreased phoshorylation of Forkhead (FOXO) transcription factors by AKT and increased activity of Forkhead in transcriptionally activating anti-oxidant and DNA repair genes.
